Organism: Homo sapiens
Category: Metabolite Pathway / Metabolic

## Compounds and other labels in the diagram
Amino acids; Protein

Pathway: Orange Drug Metabolism (SMP0128411)